A lipid-related gene of Arabidopsis thaliana (LIPID MAPS Proteome Database).

Summary: encodes an acyl carrier protein expressed in leaves, roots, and dry seeds. Protein is not regulated by light.
Function: Carrier of the growing fatty acid chain in fatty acid biosynthesis. {ECO:0000269 PubMed:11553750}.
Ptm: 4'-phosphopantetheine is transferred from CoA to a specific serine of apo-ACP by acpS. This modification is essential for activity because fatty acids are bound in thioester linkage to the sulfhydryl of the prosthetic group (By similarity). {ECO:0000250}.
Similarity: Contains 1 acyl carrier domain. {ECO:0000305}.
Subcellular Location: Plastid, chloroplast.
GO function: ACP phosphopantetheine attachment site binding involved in fatty acid biosynthetic process (IDA)
GO process: fatty acid biosynthetic process (TAS)
GO component: chloroplast (IDA); cytosol (IDA)
Domains: Acyl carrier protein (ACP); Acyl carrier protein-like; Phosphopantetheine attachment site

Name of this entry: ACP1, acyl carrier protein 1 (Arabidopsis thaliana).